MNXR194770: xylan 1,4-beta-xylosidase

Reaction: 2 beta-D-xylose = D-xylobiose + H2O
Mass and charge balanced.
Compounds:
- beta-D-xylose (MNXM5071; chebi:28161), C5H10O5, charge 0, SMILES O[C@@H]1[C@@H](O)[C@H](O)OC[C@H]1O
- D-xylobiose (MNXM741543; chebi:28309), C10H18O9, charge 0, SMILES OC1OC[C@@H](O[C@@H]2OC[C@@H](O)[C@H](O)[C@H]2O)[C@H](O)[C@H]1O
- H2O (WATER; mnx:WATER), H2O, charge 0, SMILES [H]O[H]
EC numbers: 3.2.1.37 (xylan 1,4-beta-xylosidase)

The same reaction in each source database:
- SABIO-RK 15308: H2O + Xylobiose = 2 beta-D-Xylose
